Pathway figure: Structures of the mammalian proteasome
Paper: p62 links the autophagy pathway and the ubiqutin–proteasome system upon ubiquitinated protein degradation. Wei Jing Liu, et al. Cell Mol Biol Lett. 2016;21:29. PMC5415757, F2
Text mining of the figure suggests these Mus musculus genes: Rpn1, 11S, Rpn2, 20S

Caption: Structures of the mammalian proteasome. a A simplified model of the proteasome regulatory particle 19S. The lid mainly de-ubiquitylates the captured substrates, while the base functions as substrate unfolding and translocation. Rpn11 serves as a de-ubiquitylating enzyme (DUB) en clon cleaving the polyubiquitin chain of substrates. Rpt1-6, an ATPase ring, is involved in substrate protein unfolding and translocation into the channel of the 20S. Rpn13 and Rpn10 (a lid subunit) serve as ubiquitin receptors. Rpn1 can bind to the ubiquitin shuttle receptors and cytoplasmic deubiquitinases. b A simplified model of the proteasome regulatory particle 11S, which is also termed PA28. It is an activator of the proteasome. c Assembly model of mammalian proteasome. 20S binding 19S at one or two ends generates the 26S proteasome (or 30S), with an ATP-dependent degradation of ubiquitinated substrates. Upon stimulation of interferon-γ (INF-γ), all three active subunits (β1, β2 and β5) of the constitutive 20S proteasome are replaced by close-proximity similar subunits (β1i, β2i and β5i, respectively) that bind to 11S to generate the immunoproteasome. The immunoproteasome responds to antigen presentation with a non-ATP-dependent degradation of non-ubiquitinated proteins
